Burghaus2011 - Simulating Rivaroxaban effects on blood coagulation (BioModels MODEL1805140001) (part 2 of 2)

Organism: Homo sapiens
Publication: PMID 21526168
Annotated as: PW:0002596, GO:0007596

Another mathematical model of blood coagulation.
Publication: Evaluation of the efficacy and safety of rivaroxaban using a computer model for blood coagulation. | Burghaus R, Coboeken K, Gaub T, Kuepfer L, Sensse A, Siegmund HU, Weiss W, Mueck W, Lippert J | PloS one , 4/ 2011 , Volume 6 , Issue 4 , pages: e17626 , PubMed ID: 21526168 | Bayer Schering Pharma AG, Wuppertal, Germany. Bayer Technology Services GmbH, Leverkusen, Germany. Bayer Schering Pharma AG, Berlin, Germany. | Rivaroxaban is an oral, direct Factor Xa inhibitor approved in the European Union and several other countries for the prevention of venous thromboembolism in adult patients undergoing elective hip or knee replacement surgery and is in advanced clinical development for the treatment of thromboembolic disorders. Its mechanism of action is antithrombin independent and differs from that of other anticoagulants, such as warfarin (a vitamin K antagonist), enoxaparin (an indirect thrombin/Factor Xa inhibitor) and dabigatran (a direct thrombin inhibitor). A blood coagulation computer model has been developed, based on several published models and preclinical and clinical data. Unlike previous models, the current model takes into account both the intrinsic and extrinsic pathways of the coagulation cascade, and possesses some unique features, including a blood flow component and a portfolio of drug action mechanisms. This study aimed to use the model to compare the mechanism of action of rivaroxaban with that of warfarin, and to evaluate the efficacy and safety of different rivaroxaban doses with other anticoagulants included in the model. Rather than reproducing known standard clinical measurements, such as the prothrombin time and activated partial thromboplastin time clotting tests, the anticoagulant benchmarking was based on a simulation of physiologically plausible clotting scenarios. Compared with warfarin, rivaroxaban showed a favourable sensitivity for tissue factor concentration inducing clotting, and a steep concentration-effect relationship, rapidly flattening towards higher inhibitor concentrations, both suggesting a broad therapeutic window. The predicted dosing window is highly accordant with the final dose recommendation based upon extensive clinical studies.

96. RDx1s: Dx9065a + Xa_lipid <=> Dx9065a_Xa_lipid
   rate = compartment * RDx1s_0(kDx1, Dx9065a, Xa_lipid, kDx2, Dx9065a_Xa_lipid)
97. RDx2: Dx9065a + Xa_Va_lipid <=> Dx9065a_Xa_Va_lipid
   rate = compartment * RDx2_0(kDx3, Dx9065a, Xa_Va_lipid, kDx4, Dx9065a_Xa_Va_lipid)
98. RDx3: Dx9065a_Xa + ATIII => Dx9065a_Xa_ATIII
   rate = compartment * RDx3_0(kDx5, Dx9065a_Xa, ATIII)
99. RDx4: Dx9065a <=> Dx9065a_Bound
   rate = compartment * RDx4_0(kDx_fu_on, Albumin_Factor, Dx9065a, kDx_fu, Dx9065a_Bound)
100. RDx5: Dx9065a + Xa_ATIII <=> Dx9065a_Xa_ATIII
   rate = compartment * RDx5_0(kDx6, Dx9065a, Xa_ATIII, kDx7, Dx9065a_Xa_ATIII)
101. RE27: Xa + alpha1AT => Xa_alpha1AT
   rate = compartment * RE27_0(Ellis2, alpha1AT, Xa)
102. RHep1: Hep <=> Hep_Bound
   rate = compartment * RHep1_0(kHep_fu_on, Albumin_Factor, Hep, kHep_fu, Hep_Bound)
103. RHep10: XIa + ATIIIa => XIa_ATIII + Hep
   rate = compartment * RHep10_0(kHep_XIa_ATIIIa, XIa, ATIIIa)
104. RHep11: XIa_lipid + ATIIIa => XIa_ATIII + Phospholipid + Hep
   rate = compartment * RHep11_0(kHep_XIa_ATIIIa, XIa_lipid, ATIIIa)
105. RHep2: ATIII + Hep <=> ATIIIa
   rate = compartment * RHep2_0(kHep_ATIII_on, ATIII, Hep, kHep_Ki_ATIII, ATIIIa)
106. RHep3: Xa + ATIIIa => Xa_ATIII + Hep
   rate = compartment * RHep3_0(kHep_Xa_ATIIIa, Xa, ATIIIa)
107. RHep4: Xa_lipid + ATIIIa => Xa_ATIII + Phospholipid + Hep
   rate = compartment * RHep4_0(kHep_Xa_ATIIIa, Xa_lipid, ATIIIa)
108. RHep5: Xa_Va_lipid + ATIIIa => Xa_ATIII + Hep + Va_lipid
   rate = compartment * RHep5_0(kHep_XaVa_ATIIIa, Xa_Va_lipid, ATIIIa)
109. RHep6: IIa + ATIIIa => IIa_ATIII + Hep
   rate = compartment * RHep6_0(kHep_IIa_ATIIIa, IIa, ATIIIa)
110. RHep7: mIIa + ATIIIa => mIIa_ATIII + Hep
   rate = compartment * RHep7_0(kHep_IIa_ATIIIa, mIIa, ATIIIa)
111. RHep8: ATIIIa + IXa => IXa_ATIII + Hep
   rate = compartment * RHep8_0(kHep_IXa_ATIIIa, IXa, ATIIIa)
112. RHep9: ATIIIa + IXa_lipid => IXa_ATIII + Phospholipid + Hep
   rate = compartment * RHep9_0(kHep_IXa_ATIIIa, IXa_lipid, ATIIIa)
113. RI: I => Ia
   modifiers: IIa (raises the rate), mIIa (raises the rate)
   rate = compartment * RI_0(kl, IIa, mIIa, I, Klm)
114. RIXa: IX_lipid => IXa_lipid
   modifier: XIa_lipid (raises the rate)
   rate = compartment * RIXa_0(Kog8, XIa_lipid, IX_lipid, Kog8m)
115. RIXad: IX => IXa
   modifier: XIa (raises the rate)
   rate = compartment * RIXad_0(Kog8, XIa, IX, Kog8m)
116. RK26: XIa + C1Inh => XIa_C1Inh
   rate = compartment * RK26_0(Kog26, C1Inh, XIa)
117. RK27: XIa + alpha1AT => XIa_alpha1AT
   rate = compartment * RK27_0(Kog27, alpha1AT, XIa)
118. RK28: XIa + ATIII => XIa_ATIII
   rate = compartment * RK28_0(Kog28, ATIII, XIa)
119. RK29: XIa + alpha2AP => XIa_alpha2AP
   rate = compartment * RK29_0(Kog29, XIa, alpha2AP)
120. RK30: XIa + PAI1 => XIa_PAI1
   rate = compartment * RK30_0(Kog30, XIa, PAI1)
121. RvWF1: vWF + VIII <=> VIII_vWF
   rate = compartment * RvWF1_0(vWF, VIII, k_vWF1, VIII_vWF, k_vWF2)
122. RvWF2: vWF + VIIIa <=> VIIIa_vWF
   rate = compartment * RvWF2_0(vWF, VIIIa, k_vWF3, VIIIa_vWF, k_vWF4)
123. RXa: X_lipid => Xa_lipid
   modifier: IXa_lipid (raises the rate)
   rate = compartment * RXa_0(Kog9, IXa_lipid, X_lipid, Kog9m)
124. RXi1: Xim + IIa <=> IIa_Xim
   rate = compartment * RXi1_0(k_Xim1, IIa, Xim, k_Xim2, IIa_Xim)
125. RXi2: Xim + mIIa <=> mIIa_Xim
   rate = compartment * RXi2_0(k_Xim3, mIIa, Xim, k_Xim4, mIIa_Xim)
126. RXi3: Xim + IIa_Tm <=> IIa_Tm_Xim
   rate = compartment * RXi3_0(k_Xim5, IIa_Tm, Xim, k_Xim6, IIa_Tm_Xim)
127. RXi4: Xim <=> Xim_Bound
   rate = compartment * RXi4_0(k_Xim_fu_on, Albumin_Factor, Xim, k_Xim_fu, Xim_Bound)
128. RXIaII: XI => XIa
   modifiers: IIa (raises the rate), mIIa (raises the rate)
   rate = compartment * RXIaII_0(Kog10, IIa, mIIa, XI, Kog10m)
129. RXIaIIs: XI_lipid => XIa_lipid
   modifiers: IIa (raises the rate), mIIa (raises the rate)
   rate = compartment * RXIaIIs_0(Kog10, IIa, mIIa, XI_lipid, Kog10m)
130. RXIaXII: XI => XIa
   modifier: XIIa (raises the rate)
   rate = compartment * RXIaXII_0(Kog6, XIIa, XI, Kog6m)
131. RXIaXIIs: XI_lipid => XIa_lipid
   modifier: XIIa (raises the rate)
   rate = compartment * RXIaXIIs_0(Kog6, XIIa, XI_lipid, Kog6m)
132. TmAT: IIa_Tm + ATIII => Tm + IIa_ATIII
   rate = compartment * TmAT_0(Bourin1, IIa_Tm, ATIII)
133. TmPCI: IIa_Tm + PCI => Tm + IIa_PCI
   rate = compartment * TmPCI_0(Elisen1, IIa_Tm, PCI)

Rules and equations
- Thrombin_mole_conversion = IIa * 1e+09
- Fibrin_mole_conversion = Ia * 1e+09

Functions
- Rad23_0(k10on, Xa, Phospholipid, Kd10, Xa_lipid) = k10on * Xa * Phospholipid - Kd10 * k10on * Xa_lipid
- Rad24_0(k5on, V, Phospholipid, Kd5, V_lipid) = k5on * V * Phospholipid - Kd5 * k5on * V_lipid
- Rad25_0(k5on, Va, Phospholipid, Kd5, Va_lipid) = k5on * Va * Phospholipid - Kd5 * k5on * Va_lipid
- Rad26_0(k8on, VIII, Phospholipid, Kd8, VIII_lipid) = k8on * VIII * Phospholipid - Kd8 * k8on * VIII_lipid
- Rad27_0(k8on, VIIIa, Phospholipid, Kd8, VIIIa_lipid) = k8on * VIIIa * Phospholipid - Kd8 * k8on * VIIIa_lipid
- Rad28_0(k2on, II, Phospholipid, Kd2, II_lipid) = k2on * II * Phospholipid - Kd2 * k2on * II_lipid
- APCa1AT_0(Meer1, APC, alpha1AT) = Meer1 * APC * alpha1AT
- APCa2AP_0(Heeb2, APC, alpha2AP) = Heeb2 * APC * alpha2AP
- APCa2MG_0(Heeb1, APC, a2MG) = Heeb1 * APC * a2MG
- APCPCI_0(Herm4, APC, PCI, Herm4i, APC_PCI) = Herm4 * APC * PCI - Herm4 * Herm4i * APC_PCI
- APCPNI_0(Herm2, APC, PNI, Herm2i, APC_PNI) = Herm2 * APC * PNI - Herm2 * Herm2i * APC_PNI
- mTmAT_0(mIIaFactor1, Bourin1, mIIa_Tm, ATIII) = mIIaFactor1 * Bourin1 * mIIa_Tm * ATIII
- mTmPCI_0(Elisen1, mIIa_Tm, PCI, mIIaFactor1) = Elisen1 * mIIa_Tm * PCI * mIIaFactor1
- R1_0(k2, TF, VII, k1, TF_VII) = k2 * TF * VII - k1 * TF_VII
- R10_0(k17, IIa, k17b, mIIa, k17c, Xa_lipid, Xa, VIII_lipid) = (k17 * IIa + k17b * mIIa + k17c * (Xa_lipid + Xa)) * VIII_lipid
- R10d_0(k17, IIa, k17b, mIIa, k17c, Xa_lipid, Xa, VIII) = (k17 * IIa + k17b * mIIa + k17c * (Xa_lipid + Xa)) * VIII
- R10vWF_0(k17vWF, IIa, mIIa, VIII_vWF) = k17vWF * (IIa + mIIa) * VIII_vWF
- R11_0(k19, VIIIa_lipid, IXa_lipid, k18, IXa_VIIIa_lipid) = k19 * VIIIa_lipid * IXa_lipid - k18 * IXa_VIIIa_lipid
- R12_0(k21, IXa_VIIIa_lipid, X_lipid, k20, IXa_VIIIa_X_lipid) = k21 * IXa_VIIIa_lipid * X_lipid - k20 * IXa_VIIIa_X_lipid
- R12a_0(k22, IXa_VIIIa_X_lipid) = k22 * IXa_VIIIa_X_lipid
- R13_0(k24, VIIIa_lipid, k23, VIIIa1_L, VIIIa2) = k24 * VIIIa_lipid - k23 * VIIIa1_L * VIIIa2
- R14_0(k25, IXa_VIIIa_X_lipid) = k25 * IXa_VIIIa_X_lipid
- R15_0(k25, IXa_VIIIa_lipid) = k25 * IXa_VIIIa_lipid
- R16_0(k26, IIa, k26b, mIIa, k26c, Xa, Xa_lipid, V_lipid) = (k26 * IIa + k26b * mIIa + k26c * (Xa_lipid + Xa)) * V_lipid
- R16d_0(k26, IIa, k26b, mIIa, k26c, Xa, Xa_lipid, V) = (k26 * IIa + k26b * mIIa + k26c * (Xa + Xa_lipid)) * V
- R17d_0(k28, Xa, Va_lipid, k27, Xa_Va_lipid) = k28 * Xa * Va_lipid - k27 * Xa_Va_lipid
- R18_0(k30, Xa_Va_lipid, II_lipid) = k30 * Xa_Va_lipid * II_lipid
- R18a_0(k31, Xa_Va_II_lipid) = k31 * Xa_Va_II_lipid
- R18d_0(k30, Xa_Va_lipid, II, k29, Xa_Va_II_lipid) = k30 * Xa_Va_lipid * II - k29 * Xa_Va_II_lipid
- R19_0(k32, mIIa, Xa_Va_lipid) = k32 * mIIa * Xa_Va_lipid
- R2_0(k4, TF, VIIa, k3, TF_VIIa) = k4 * TF * VIIa - k3 * TF_VIIa
- R20_0(k34, Xa, TFPI, k33, Xa_TFPI) = k34 * Xa * TFPI - k33 * Xa_TFPI
- R21_0(k36, TF_VIIa_Xa, TFPI, k35, TF_VIIa_Xa_TFPI) = k36 * TF_VIIa_Xa * TFPI - k35 * TF_VIIa_Xa_TFPI
- R22_0(k37, TF_VIIa, Xa_TFPI) = k37 * TF_VIIa * Xa_TFPI
- RBu32b_0(kbu48, APC_PS_Va) = kbu48 * APC_PS_Va
- R23_0(k38, Xa, ATIII) = k38 * Xa * ATIII
- R23a2MG_0(Ellis1, Xa, a2MG) = Ellis1 * Xa * a2MG
- R23APC_0(Herm5, APC, ATIII) = Herm5 * APC * ATIII
- R23PCI_0(Suzu1, Xa, PCI, Suzu1i, Xa_PCI) = Suzu1 * Xa * PCI - Suzu1 * Suzu1i * Xa_PCI
- R24_0(k39, mIIa, ATIII) = k39 * mIIa * ATIII
- R24a2MG_0(Down1, mIIa, a2MG) = Down1 * mIIa * a2MG
- R24alpha1AT_0(Down2, mIIa, alpha1AT) = Down2 * mIIa * alpha1AT
- R24HCII_0(Veer1, mIIa, HCII) = Veer1 * mIIa * HCII
- R24PCI_0(Herm3, mIIa, PCI, Herm3i, mIIa_PCI) = Herm3 * mIIa * PCI - Herm3 * Herm3i * mIIa_PCI
- R24PNI_0(Herm1, mIIa, PNI, Herm1i, mIIa_PNI) = Herm1 * mIIa * PNI - Herm1 * Herm1i * mIIa_PNI
- R25_0(k40, IXa, ATIII) = k40 * IXa * ATIII
- R26_0(k41, IIa, ATIII) = k41 * IIa * ATIII
- R26a2MG_0(Down1, IIa, a2MG) = Down1 * IIa * a2MG
- R26alpha1AT_0(Down2, IIa, alpha1AT) = Down2 * IIa * alpha1AT
- R26HCII_0(Veer1, IIa, HCII) = Veer1 * IIa * HCII
- R26PCI_0(Herm3, IIa, PCI, Herm3i, IIa_PCI) = Herm3 * IIa * PCI - Herm3 * Herm3i * IIa_PCI
- R26PNI_0(Herm1, IIa, PNI, Herm1i, IIa_PNI) = Herm1 * IIa * PNI - Herm1 * Herm1i * IIa_PNI
- R27_0(k42, TF_VIIa, ATIII) = k42 * TF_VIIa * ATIII
- R3_0(k5, TF_VIIa, VII) = k5 * TF_VIIa * VII
- R4_0(k6, Xa, Xa_lipid, VII) = k6 * (Xa + Xa_lipid) * VII
- R5_0(k7, IIa, VII) = k7 * IIa * VII
- R6_0(k9, TF_VIIa, X, k8, TF_VIIa_X) = k9 * TF_VIIa * X - k8 * TF_VIIa_X
- R6a_0(k10, TF_VIIa_X) = k10 * TF_VIIa_X
- R6s_0(k9, TF_VIIa, X_lipid, k8, TF_VIIa_X) = k9 * TF_VIIa * X_lipid - k8 * TF_VIIa_X
- R7_0(k12, TF_VIIa, Xa, k11, TF_VIIa_Xa) = k12 * TF_VIIa * Xa - k11 * TF_VIIa_Xa
- R7s_0(k12, TF_VIIa, Xa_lipid, k11, TF_VIIa_Xa) = k12 * TF_VIIa * Xa_lipid - k11 * TF_VIIa_Xa
- R8_0(k14, TF_VIIa, IX, k13, TF_VIIa_IX) = k14 * TF_VIIa * IX - k13 * TF_VIIa_IX
- R8a_0(k15, TF_VIIa_IX) = k15 * TF_VIIa_IX
- R8as_0(k15, TF_VIIa_IX_lipid) = k15 * TF_VIIa_IX_lipid
- R8s_0(k14, TF_VIIa, IX_lipid, k13, TF_VIIa_IX_lipid) = k14 * TF_VIIa * IX_lipid - k13 * TF_VIIa_IX_lipid
- R9_0(k16, Xa_lipid, Xa, II) = k16 * (Xa_lipid + Xa) * II
- R9s_0(k16, Xa_lipid, Xa, II_lipid) = k16 * (Xa_lipid + Xa) * II_lipid
- Rad19_0(k9on, IX, Phospholipid, Kd9, IX_lipid) = k9on * IX * Phospholipid - Kd9 * k9on * IX_lipid
- Rad20_0(k9on, IXa, Phospholipid, Kd9, IXa_lipid) = k9on * IXa * Phospholipid - Kd9 * k9on * IXa_lipid
- Rad22_0(k10on, X, Phospholipid, Kd10, X_lipid) = k10on * X * Phospholipid - Kd10 * k10on * X_lipid
- Rad31_0(k11aon, XIa, Phospholipid, Kd11a, XIa_lipid) = k11aon * XIa * Phospholipid - Kd11a * k11aon * XIa_lipid
- Rad32_0(k10on, Bay59_7939_Xa, Phospholipid, Kd10, Bay59_7939_Xa_lipid) = k10on * Bay59_7939_Xa * Phospholipid - Kd10 * k10on * Bay59_7939_Xa_lipid
- Rad33_0(k10on, Phospholipid, Kd10, Dx9065a_Xa, Dx9065a_Xa_lipid) = k10on * Dx9065a_Xa * Phospholipid - Kd10 * k10on * Dx9065a_Xa_lipid
- Rad34_0(Phospholipid, k11on, XI, Kd11, XI_lipid) = k11on * XI * Phospholipid - Kd11 * k11on * XI_lipid
- RBay1_0(Bay59_7939, Xa, KBay1, Bay59_7939_Xa, kBay1, kBay_Ki_Xa) = Bay59_7939 * Xa * KBay1 - Bay59_7939_Xa * kBay1 * kBay_Ki_Xa
- RBay1s_0(Bag59_7959, Xa_lipid, Bay59_7939_Xa_lipid, kBay1, Kbay_Ki_Xa) = Bag59_7959 * Xa_lipid - Bay59_7939_Xa_lipid * kBay1 * Kbay_Ki_Xa
- RBay2_0(Bay59_7939, Xa_Va_lipid, kBay3, Bay59_7939_Xa_Va_lipid, kBay_Ki_XaVa) = Bay59_7939 * Xa_Va_lipid * kBay3 - Bay59_7939_Xa_Va_lipid * kBay3 * kBay_Ki_XaVa
- RBay3_0(kBay_fu_on, kBay_fu, Bay59_7939_Bound, Albumin_Factor, Bay59_7939) = kBay_fu_on * kBay_fu * Bay59_7939_Bound - kBay_fu_on * Albumin_Factor * Bay59_7939
- RBay4_0(kBay5, Bay59_7939_Xa, ATIII) = kBay5 * Bay59_7939_Xa * ATIII
- RBay5_0(kBay6, Bay59_7939, Xa_ATIII, kBay_Ki_XaATIII, Bay59_7939_Xa_ATIII) = kBay6 * Bay59_7939 * Xa_ATIII - kBay6 * kBay_Ki_XaATIII * Bay59_7939_Xa_ATIII
- RBu28_0(kbu43, IIa_Tm, PC, kbu52, IIa_Tm_PC) = kbu43 * IIa_Tm * PC - kbu52 * IIa_Tm_PC
- RBu280_0(kbu50, IIa, Tm, kbu51, IIa_Tm) = kbu50 * IIa * Tm - kbu51 * IIa_Tm
- RBu280m_0(kbu50m, mIIa, Tm, kbu51, mIIa_Tm) = kbu50m * mIIa * Tm - kbu51 * mIIa_Tm
- RBu28m_0(kbu43, mIIa_Tm, PC, kbu52, mIIa_Tm_PC) = kbu43 * mIIa_Tm * PC - kbu52 * mIIa_Tm_PC
- RBu29_0(kbu44, APC, PS, kbu45, APC_PS) = kbu44 * APC * PS - kbu45 * APC_PS
- RBu290_0(kbu53, IIa_Tm_PC) = kbu53 * IIa_Tm_PC
- RBu290m_0(mIIaFactor2, kbu53, mIIa_Tm_PC) = mIIaFactor2 * kbu53 * mIIa_Tm_PC
- RBu30_0(kbu46, APC_PS, VIIIa_lipid, kbu54, APC_PS_VIIIa_lipid) = kbu46 * APC_PS * VIIIa_lipid - kbu54 * APC_PS_VIIIa_lipid
- RBu30b_0(kbu46b, APC_PS, VIIIa, kbu54, APC_PS_VIIIa) = kbu46b * APC_PS * VIIIa - kbu54 * APC_PS_VIIIa
- RBu31_0(kbu47, APC_PS, Va_lipid, kbu55, APC_PS_Va_lipid) = kbu47 * APC_PS * Va_lipid - kbu55 * APC_PS_Va_lipid
- RBu31b_0(kbu47b, APC_PS, Va, kbu55, APC_PS_Va) = kbu47b * APC_PS * Va - kbu55 * APC_PS_Va
- RBu32_0(kbu48, APC_PS_Va_lipid) = kbu48 * APC_PS_Va_lipid
- RBu33_0(kbu49, APC_PS_VIIIa_lipid) = kbu49 * APC_PS_VIIIa_lipid
- RBu33b_0(kbu49, APC_PS_VIIIa) = kbu49 * APC_PS_VIIIa
- RDx1_0(kDx1, Dx9065a, Xa, kDx2, Dx9065a_Xa) = kDx1 * Dx9065a * Xa - kDx2 * Dx9065a_Xa
- RDx1s_0(kDx1, Dx9065a, Xa_lipid, kDx2, Dx9065a_Xa_lipid) = kDx1 * Dx9065a * Xa_lipid - kDx2 * Dx9065a_Xa_lipid
- RDx2_0(kDx3, Dx9065a, Xa_Va_lipid, kDx4, Dx9065a_Xa_Va_lipid) = kDx3 * Dx9065a * Xa_Va_lipid - kDx4 * Dx9065a_Xa_Va_lipid
- RDx3_0(kDx5, Dx9065a_Xa, ATIII) = kDx5 * Dx9065a_Xa * ATIII
- RDx4_0(kDx_fu_on, Albumin_Factor, Dx9065a, kDx_fu, Dx9065a_Bound) = kDx_fu_on * Albumin_Factor * Dx9065a - kDx_fu_on * kDx_fu * Dx9065a_Bound
- RDx5_0(kDx6, Dx9065a, Xa_ATIII, kDx7, Dx9065a_Xa_ATIII) = kDx6 * Dx9065a * Xa_ATIII - kDx7 * Dx9065a_Xa_ATIII
- RE27_0(Ellis2, alpha1AT, Xa) = Ellis2 * alpha1AT * Xa
- RHep1_0(kHep_fu_on, Albumin_Factor, Hep, kHep_fu, Hep_Bound) = kHep_fu_on * Albumin_Factor * Hep - kHep_fu_on * kHep_fu * Hep_Bound
- RHep10_0(kHep_XIa_ATIIIa, XIa, ATIIIa) = kHep_XIa_ATIIIa * XIa * ATIIIa
- RHep11_0(kHep_XIa_ATIIIa, XIa_lipid, ATIIIa) = kHep_XIa_ATIIIa * XIa_lipid * ATIIIa
- RHep2_0(kHep_ATIII_on, ATIII, Hep, kHep_Ki_ATIII, ATIIIa) = kHep_ATIII_on * ATIII * Hep - kHep_ATIII_on * kHep_Ki_ATIII * ATIIIa
- RHep3_0(kHep_Xa_ATIIIa, Xa, ATIIIa) = kHep_Xa_ATIIIa * Xa * ATIIIa
- RHep4_0(kHep_Xa_ATIIIa, Xa_lipid, ATIIIa) = kHep_Xa_ATIIIa * Xa_lipid * ATIIIa
- RHep5_0(kHep_XaVa_ATIIIa, Xa_Va_lipid, ATIIIa) = kHep_XaVa_ATIIIa * Xa_Va_lipid * ATIIIa
- RHep6_0(kHep_IIa_ATIIIa, IIa, ATIIIa) = kHep_IIa_ATIIIa * IIa * ATIIIa
- RHep7_0(kHep_IIa_ATIIIa, mIIa, ATIIIa) = kHep_IIa_ATIIIa * mIIa * ATIIIa
- RHep8_0(kHep_IXa_ATIIIa, IXa, ATIIIa) = kHep_IXa_ATIIIa * IXa * ATIIIa
- RHep9_0(kHep_IXa_ATIIIa, IXa_lipid, ATIIIa) = kHep_IXa_ATIIIa * IXa_lipid * ATIIIa
- RI_0(kI, IIa, mIIa, I, KIm) = kI * (IIa + 0.07 * mIIa) * I / (KIm + I)
- RIXa_0(Kog8, XIa_lipid, IX_lipid, Kog8m) = Kog8 * XIa_lipid * IX_lipid / (Kog8m + IX_lipid)
- RIXad_0(Kog8, XIa, IX, Kog8m) = Kog8 * XIa * IX / (Kog8m + IX)
- RK26_0(Kog26, C1Inh, XIa) = Kog26 * C1Inh * XIa
- RK27_0(Kog27, alpha1AT, XIa) = Kog27 * alpha1AT * XIa
- RK28_0(Kog28, ATIII, XIa) = Kog28 * ATIII * XIa
- RK29_0(Kog29, XIa, alpha2AP) = Kog29 * XIa * alpha2AP
- RK30_0(Kog30, XIa, PAI1) = Kog30 * XIa * PAI1
- RvWF1_0(vWF, VIII, kvWF1, VIII_vWF, kvWF2) = vWF * VIII * kvWF1 - VIII_vWF * kvWF2
- RvWF2_0(vWF, VIIIa, kvWF3, VIIIa_vWF, kvWF4) = vWF * VIIIa * kvWF3 - VIIIa_vWF * kvWF4
- RXa_0(Kog9, IXa_lipid, X_lipid, Kog9m) = Kog9 * IXa_lipid * X_lipid / (Kog9m + X_lipid)
- RXi1_0(kXim1, IIa, Xim, kXim2, IIa_Xim) = kXim1 * IIa * Xim - kXim2 * IIa_Xim
- RXi2_0(kXim3, mIIa, Xim, kXim4, mIIa_Xim) = kXim3 * mIIa * Xim - kXim4 * mIIa_Xim
- RXi3_0(kXim5, IIa_Tm, Xim, kXim6, IIa_Tm_Xim) = kXim5 * IIa_Tm * Xim - kXim6 * IIa_Tm_Xim
- RXi4_0(kXim_fu_on, Albumin_Factor, Xim, kXim_fu, Xim_Bound) = kXim_fu_on * Albumin_Factor * Xim - kXim_fu_on * kXim_fu * Xim_Bound
- RXIaII_0(Kog10, IIa, mIIa, XI, Kog10m) = Kog10 * (IIa + mIIa) * XI / (Kog10m + XI)
- RXIaIIs_0(Kog10, IIa, mIIa, XI_lipid, Kog10m) = Kog10 * (IIa + mIIa) * XI_lipid / (Kog10m + XI_lipid)
- RXIaXII_0(Kog6, XIIa, XI, Kog6m) = Kog6 * XIIa * XI / (Kog6m + XI)
- RXIaXIIs_0(Kog6, XIIa, XI_lipid, Kog6m) = Kog6 * XIIa * XI_lipid / (Kog6m + XI_lipid)
- TmAT_0(Bourin1, IIa_Tm, ATIII) = Bourin1 * IIa_Tm * ATIII
- TmPCI_0(Elisen1, IIa_Tm, PCI) = Elisen1 * IIa_Tm * PCI

Parameters
Albumin_Factor = 1; Bourin1 = 31950; Dilution_Factor = 0.33333; Down1 = 488.333; Down2 = 108.5; Elisen1 = 25212.4; Ellis1 = 718; Ellis2 = 226.667; Heeb1 = 86; Heeb2 = 100; Hep_Activity_Factor = 1; Herm1 = 1.48e+06
Herm1_i = 2.7e-12; Herm2 = 5200; Herm2_i = 8e-10; Herm3 = 33100; Herm3_i = 1.1e-09; Herm4 = 800; Herm4_i = 1.19e-08; Herm5 = 0.148; k1 = 0.0031; k10 = 6; k10_on = 1e+07; k11 = 19
k11a_on = 1e+07; k11_on = 1e+07; k12 = 2.2e+07; k13 = 2.4; k14 = 1e+07; k15 = 0.3; k16 = 62683.6; k17 = 6.5e+06; k17b = 6.5e+06; k17c = 1.1e+06; k17_vWF = 36000; k18 = 0.005
k19 = 5.9e+07; k2 = 160000; k20 = 0.001; k21 = 1.14e+09; k22 = 99.56; k23 = 22000; k24 = 0.006; k25 = 0.001; k26 = 2.79e+06; k26b = 5.02e+06; k26c = 46000; k27 = 0.2
k28 = 2.51e+09; k29 = 103; k2_on = 1e+07; k3 = 0.0031; k30 = 1e+08; k31 = 99.04; k32 = 5.3e+07; k33 = 0.00036; k34 = 900000; k35 = 0.00727; k36 = 2.72e+08; k37 = 5e+07
k38 = 1500; k39 = 13995.2; k4 = 2.3e+07; k40 = 490; k41 = 280; k42 = 230; k5 = 440000; k5_on = 1.5e+06; k6 = 1.3e+07; k7 = 23000; k8 = 1.05; k8_on = 5e+07
k9 = 2.5e+07; k9_on = 5e+07; kBay_fu = 0.054; kBay_fu_on = 0.175; kBay_Ki_Xa = 4e-10; kBay_Ki_XaATIII = 4e-10; kBay_Ki_XaVa = 4e-10; kBay1 = 5.4e+07; kBay3 = 1.5e+06; kBay5 = 0; kBay6 = 0; kbu_Factor1 = 0.00344
kbu43 = 1e+06; kbu44 = 1e+06; kbu45 = 0.005; kbu46 = 1e+07; kbu46b = 34354.7; kbu47 = 1.57e+08; kbu47b = 537739; kbu48 = 0.8; kbu49 = 0.8; kbu50 = 236643; kbu50m = 236643; kbu51 = 0.0025
kbu52 = 0.064; kbu53 = 3.6; kbu54 = 0.16; kbu55 = 0.16; Kd10 = 2.3e-07; Kd11 = 1e-08; Kd11a = 1.7e-09; Kd2 = 2.3e-07; Kd5 = 1e-09; Kd8 = 2.5e-09; Kd9 = 2.5e-09; kDx_fu = 0.538
kDx_fu_on = 0.53; kDx1 = 5e+06; kDx2 = 0.205; kDx3 = 5e+06; kDx4 = 0.205; kDx5 = 1500; kDx6 = 5e+06; kDx7 = 0.205; kHep_ATIII_on = 5.94e+07; kHep_fu = 19; kHep_fu_on = 0.53; kHep_IIa_ATIIIa = 550000
kHep_IXa_ATIIIa = 10000; kHep_Ki_ATIII = 7.7e-06; kHep_Xa_ATIIIa = 1.91e+06; kHep_XaVa_ATIIIa = 570000; kHep_XIa_ATIIIa = 150; kl = 528.42; Klm = 3.16e-06; Kog1 = 0.033; Kog10 = 0.017; Kog10m = 4.66e-10; Kog1m = 1.1e-05; Kog2 = 3.6
Kog26 = 16.667; Kog27 = 66.6; Kog28 = 166.6; Kog29 = 500; Kog2m = 9.1e-08; Kog3 = 40; Kog30 = 210000; Kog3m = 3.7e-05; Kog4 = 5.7; Kog4m = 5.1e-07; Kog5 = 0.00567; Kog5m = 5e-07
Kog6 = 0.11; Kog6m = 2e-06; Kog7 = 0.567; Kog7m = 5e-07; Kog8 = 0.238; Kog8m = 3.5e-07; Kog9 = 0.000333; Kog9m = 2e-06; k_vWF1 = 640000; k_vWF2 = 0.00023; k_vWF3 = 59000; k_vWF4 = 0.038
k_Xim_fu = 9; k_Xim_fu_on = 0.53; k_Xim1 = 1.2e+07; k_Xim2 = 0.036; k_Xim3 = 2.71e+07; k_Xim4 = 0.036; k_Xim5 = 2.71e+07; k_Xim6 = 0.036; Meer1 = 10.033; Suzu1 = 9833.33; Suzu1_i = 3.1e-07; Veer1 = 2000
__mIIa_Factor1_mTmAT_ (?_mIIa_Factor1_mTmAT_?) = 1; __mIIa_Factor2_RBu290m_ (?_mIIa_Factor2_RBu290m_?) = 1